Reaction: ent-kaur-16-en-19-al (MNXM1364076) + [Oxidized NADPH---hemoprotein reductase] (MNXM729103) + 2 H2O (WATER) = ent-kaur-16-en-19-ol (MNXM1364078) + [Reduced NADPH---hemoprotein reductase] (MNXM728239) + O2 (MNXM735438)
Not balanced or not checked.

The same reaction in each source database:
- KEGG: Kaur-16-en-18-ol + [Reduced NADPH---hemoprotein reductase] + Oxygen <=> Kaur-16-en-18-al + [Oxidized NADPH---hemoprotein reductase] + 2 H2O

Names: ent-kaur-16-ene,[reduced NADPH---hemoprotein reductase]:oxygen oxidoreductase (hydroxylating); ent-kaurene monooxygenase
EC numbers: 1.14.14.86 (ent-kaurene monooxygenase)
Source identifiers: KEGG R06292
MetaNetX MNXR149467
